# 6-Ethylchenodeoxycholic acid
KEGG compound C15636
Also called: 6-ECDCA; 6-Ethyl-CDCA; 6alpha-Ethyl-chenodeoxycholic acid

Properties
* Formula: C26H44O4
* Exact mass: 420.3240
* Mol weight: 420.62

Comment
* Same as: D09360

Cross-references
* CAS: 459789-99-2
* PubChem: 17396626
* PDB-CCD: CHC[PDBj]
* NIKKAJI: J2.007.345D
